Cubn
Organism: Rattus norvegicus
Protein name: Cubilin

Ligands in cell-cell communication lists:
- Apoa1 (Apolipoprotein A-I): listed by ConnectomeDB2025; inferred from the human pair; PMID 10371504
- Cblif (Cobalamin binding intrinsic factor): listed by ConnectomeDB2025; inferred from the human pair; PMID 9572993
- Scgb1a1 (Uteroglobin): listed by ConnectomeDB2025; PMID 11278724